The Channel-forming ε-toxin (ε-toxin) Family (TC 1.C.5)

Transporter Classification Database family. Class 1: Channels/Pores; subclass 1.C: Pore-Forming Toxins (Proteins and Peptides). Superfamily: Aerolysin Superfamily. 9 transport systems.

1.C.5.1.1  ε-toxin (epsilon toxin; ETx) type B precursor, EtxB, of 328 aas. Forms heptameric pores (Miyata et al. 2002). However, it has been reported to act on oligodendrocytes causing demyelination without forming pores (Wioland et al. 2015). The toxin acts on the brain, affecting vascular permeability, but also damaging neurons, astrocytes and oligodendrocytes (Freedman et al. 2016). The pore-forming regions are initially folded up on the surfaces of the soluble precursors. To create the transmembrane pores, these regions must extend and refold into membrane-inserted beta-barrels (Tilley and Saibil 2006). The crystal structure of epsilon-toxin revealed structural similarity to aerolysin from Aeromonas hydrophila.(Cole et al. 2004). Residues in the central position of each beta-strand of the amphipathic beta-hairpin loop that forms the transmembrane pore, control the size and ion selectivity of the channel (Knapp et al. 2020). The pre-pore morphology of ETX) has been provided (Ji et al. 2023). The ETX pore is formed in two stages: ETX monomers first attach to the membrane and form a pre-pore with no special conditions required, which then undergo a conformational change to form a transmembrane pore at temperatures above the critical point in the presence of receptors (Ji et al. 2023). Epsilon toxin stimulates calcium-activated chloride channels, generating extracellular vesicles in Xenopus oocytes (Cases et al. 2024).
Example: EtxB or ETX of Clostridium perfringens [Firmicutes]
Substrates: molecule
Protein: etxB (Q02307) - Epsilon-toxin type B - Clostridium perfringens - 1 TMS - Secreted
Structures: 6RB9
PMIDs: 1729175

1.C.5.1.2  Rhodanese-related sulfurtransferase of 319 aas and 1 N-terminal TMS.
Example: Sulfur transferase of Paenibacillus popilliae
Protein: GAC41605.1 - rhodanese-related sulfurtransferase - Paenibacillus popilliae ATCC 14706 - 1 TMS

1.C.5.1.3  Poly-gamma-glutamate biosynthesis protein of 295 aas and 0 TMSs.
Example: PGG biosynthesis protein of Clostridium botulinum
Protein: NFF70739.1 - poly-gamma-glutamate biosynthesis protein - Clostridium botulinum

1.C.5.1.4  
Substrates: molecule
Protein: WP_493746039.1

1.C.5.2.1  Mosquitocidal toxin, Mtx3 Gram-positive bacteria Mtx3 of Bacillus sphaericus (Q57028)
Substrates: molecule
Protein: Q57028 - Mtx3 - Bacillus sphaericus - 1 TMS - Secreted
PMIDs: 8787415

1.C.5.2.2  Mosquitocidal toxin, Mtx2Gram-positive bacteriaMtx2 of Bacillus sphaericus (Q45470)
Substrates: molecule
Protein: Q45470 - Mtx2 - Bacillus sphaericus - 1 TMS - Secreted
PMIDs: 8662969

1.C.5.2.3  Uncharacterized protein of 319 aas, Sip1A
Example: Sip1A of Lysinibacillus sphaericus [Firmicutes]
Substrates: molecule
Protein: R7ZEE7 - Sip1A - Lysinibacillus sphaericus OT4b.31 - 1 TMS

1.C.5.2.4  
Substrates: ion
Protein: ATY50143.1

1.C.5.3.1  Parasporal crystal protein C53
Example: C53 of Bacillus thurengiensis (Q45728) [Gram-positive bacteria]
Substrates: molecule
Protein: Q45728 - C53 - Bacillus thuringiensis - Membrane / Multi-pass membrane protein